phosphoethanolamine/phosphocholine phosphatase
Rhea reaction RHEA:16089

Enzyme classification: EC 3.1.3.75, phosphoethanolamine/phosphocholine phosphatase
Equation: phosphoethanolamine + H2O = ethanolamine + phosphate
Left side:
- phosphoethanolamine [O-phosphonatoethanaminium(1−)]: CHEBI:58190; formula C2H7NO4P, charge -1; SMILES [NH3+]CCOP(=O)([O-])[O-]
- H2O [water]: CHEBI:15377; formula H2O, charge 0; SMILES O
Right side:
- ethanolamine [ethanolaminium(1+)]: CHEBI:57603; formula C2H8NO, charge 1; SMILES [NH3+]CCO
- phosphate [hydrogenphosphate]: CHEBI:43474; formula HO4P, charge -2; SMILES O=P([O-])([O-])O
Reaction SMILES (left to right): [NH3+]CCOP(=O)([O-])[O-].[H]O[H]>>[NH3+]CCO.O=P([O-])([O-])O
Status: approved, chemically balanced.
Gene Ontology function: GO:0052732 phosphoethanolamine phosphatase activity
Cross-references: Reactome R-HSA-1483096.3; EcoCyc RXN-7948; MetaCyc RXN-7948; KEGG R06870

Enzymes curated in Swiss-Prot (11 proteins, 8 organisms):
- Homo sapiens (Human): ALPL, Alkaline phosphatase, tissue-nonspecific isozyme (P05186; physiological direction left-to-right; experimental; PMID:2220817, PMID:41145834); PHOSPHO1, Phosphoethanolamine/phosphocholine phosphatase (Q8TCT1; experimental; PMID:15175005)
- Mus musculus (Mouse): Alpl, Alkaline phosphatase, tissue-nonspecific isozyme (P09242; physiological direction left-to-right; experimental; PMID:41145834); Phospho1, Phosphoethanolamine/phosphocholine phosphatase (Q8R2H9; by similarity)
- Pseudomonas aeruginosa (strain ATCC 15692 / DSM 22644 / CIP 104116 / JCM 14847 / LMG 12228 / 1C / PRS 101 / PAO1): pchP, Phosphorylcholine phosphatase (Q9HTR2; experimental; PMID:10387109, PMID:15886911, PMID:2116592)
- Bos taurus (Bovine): ALPL, Alkaline phosphatase, tissue-nonspecific isozyme (P09487; physiological direction left-to-right; by similarity)
- Danio rerio (Zebrafish) (Brachydanio rerio): phospho1, Probable phosphatase phospho1 (Q6DBV4; by similarity)
- Felis catus (Cat) (Felis silvestris catus): ALPL, Alkaline phosphatase, tissue-nonspecific isozyme (Q29486; physiological direction left-to-right; by similarity)
- Gallus gallus (Chicken): PHOSPHO1, Phosphoethanolamine/phosphocholine phosphatase (O73884; by similarity); ALPL, Alkaline phosphatase, tissue-nonspecific isozyme (Q92058; physiological direction left-to-right; by similarity)
- Rattus norvegicus (Rat): Alpl, Alkaline phosphatase, tissue-nonspecific isozyme (P08289; physiological direction left-to-right; by similarity)

Literature: PMID:21915373, PMID:15175005, PMID:16054448, PMID:9990301, PMID:14983068
